Organism: Saccharomyces cerevisiae S288C
General function: small GTPase mediated signal transduction
Specific function: GTPase-activating protein (GAP) for RHO1 and RHO2. Involved in the control of cellular morphogenesis. Required for proper bud site selection and bud emergence.

## Pathways
Stress-activated signalling pathways: cell wall stress test 1 (PW007861); Stress-activated signalling pathways: pheromone stress test 1 (PW012843)

## Gene Ontology
Function: plasma membrane; cell cortex; GTPase activator activity; negative regulation of Rho protein signal transduction; establishment of cell polarity; guanyl-nucleotide exchange factor activity; cytoplasm; cellular bud tip; incipient cellular bud site; mating projection tip; actin cytoskeleton organization; small GTPase mediated signal transduction

Protein: GTPase-activating protein BEM2/IPL2 (BEM2, YER155C, UniProt P39960); also called Bud emergence protein 2